A compound

Reactions:
- 16 ATP + 16 H2O + 8 Reduced ferredoxin <=> 8 e- + 16 Orthophosphate + 16 ADP + 8 this compound (R00002, EC 1.18.6.1)
- 2 Reduced ferredoxin + 2 H+ <=> Hydrogen + 2 this compound (R00019, EC 1.12.7.2, 1.12.99.-)
- 2 L-Glutamate + 2 this compound <=> L-Glutamine + 2-Oxoglutarate + 2 Reduced ferredoxin + 2 H+ (R00021, EC 1.4.7.1)
- Ammonia + 2 H2O + 6 this compound <=> Nitrite + 6 Reduced ferredoxin + 6 H+ (R00790, EC 1.7.7.1)
- Nitrite + H2O + 2 this compound <=> Nitrate + 2 Reduced ferredoxin (R00791, EC 1.7.7.2)
- Hydrogen sulfide + 6 this compound + 3 H2O <=> Sulfite + 6 Reduced ferredoxin + 6 H+ (R00859, EC 1.8.7.1)
- 2 Reduced ferredoxin + NADP+ + H+ <=> 2 this compound + NADPH (R01195, EC 1.18.1.2)
- 2 Reduced ferredoxin + Acetyl-CoA + CO2 + 2 H+ <=> 2 this compound + Pyruvate + CoA (R01196, EC 1.2.7.1, 1.2.7.11)
- 2 Reduced ferredoxin + Succinyl-CoA + CO2 + 2 H+ <=> 2 this compound + 2-Oxoglutarate + CoA (R01197, EC 1.2.7.11, 1.2.7.3)
- 2 this compound + 2-Oxobutanoate + CoA <=> 2 Reduced ferredoxin + Propanoyl-CoA + CO2 + 2 H+ (R01199, EC 1.2.7.1)
- 5,10-Methylenetetrahydrofolate + 2 Reduced ferredoxin + 2 H+ <=> 5-Methyltetrahydrofolate + 2 this compound (R01217, EC 1.5.7.1)
- Progesterone + 2 Reduced ferredoxin + Oxygen + 2 H+ <=> 11beta-Hydroxyprogesterone + 2 this compound + H2O (R02218, EC 1.14.15.4)
- Benzoyl-CoA + Reduced ferredoxin + 2 ATP + 2 H2O <=> Cyclohexa-1,5-diene-1-carbonyl-CoA + this compound + 2 Orthophosphate + 2 ADP (R02451, EC 1.3.7.8)
- Benzyl alcohol + 2 this compound + H2O <=> Toluene + Oxygen + 2 Reduced ferredoxin + 2 H+ (R02550, EC 1.14.15.26, 1.14.13.-)
- 11-Deoxycortisol + 2 Reduced ferredoxin + Oxygen + 2 H+ <=> Cortisol + 2 this compound + H2O (R02843, EC 1.14.15.4)
- Formylmethanofuran + 2 this compound + H2O <=> Methanofuran + 2 Reduced ferredoxin + CO2 + 2 H+ (R03015, EC 1.2.7.12)
- 6-Hydroxynicotinate + Reduced ferredoxin <=> 6-Oxo-1,4,5,6-tetrahydronicotinate + this compound (R03164, EC 1.3.7.1)
- 17alpha-Hydroxyprogesterone + 2 Reduced ferredoxin + Oxygen + 2 H+ <=> 21-Deoxycortisol + 2 this compound + H2O (R03329, EC 1.14.15.4)
- Octadecanoyl-[acyl-carrier protein] + 2 Reduced ferredoxin + Oxygen + 2 H+ <=> Oleoyl-[acyl-carrier protein] + 2 this compound + 2 H2O (R03370, EC 1.14.19.2)
- Hydrogen selenide + 6 this compound + 3 H2O <=> Selenite + 6 Reduced ferredoxin + 8 H+ (R03600, EC 1.8.7.1)
- (3Z)-Phytochromobilin + 2 this compound <=> Biliverdin + 2 Reduced ferredoxin (R03678, EC 1.3.7.4)
- 11-Deoxycorticosterone + 2 Reduced ferredoxin + Oxygen + 2 H+ <=> Corticosterone + 2 this compound + H2O (R03851, EC 1.14.15.4)
- 17alpha,21-Dihydroxypregnenolone + 2 Reduced ferredoxin + Oxygen + 2 H+ <=> 11beta,17alpha,21-Trihydroxypregnenolone + 2 this compound + H2O (R04850, EC 1.14.15.4)
- 16 ATP + Nitrogen + 8 Reduced ferredoxin + 8 H+ + 16 H2O <=> 16 Orthophosphate + 16 ADP + 8 this compound + 2 Ammonia + Hydrogen (R05185, EC 1.18.6.1)
- p-Cymene + Oxygen + 2 Reduced ferredoxin + 2 H+ <=> p-Cumic alcohol + 2 this compound + H2O (R05266, EC 1.14.15.25)
- 6-Deoxyerythronolide B + 2 Reduced ferredoxin + 2 H+ + Oxygen <=> Erythronolide B + 2 this compound + H2O (R05270, EC 1.14.15.35)
- p-Xylene + Oxygen + 2 Reduced ferredoxin + 2 H+ <=> 4-Methylbenzyl alcohol + 2 this compound + H2O (R05288, EC 1.14.15.26)
- 4-Hydroxybenzoyl-CoA + Reduced ferredoxin <=> Benzoyl-CoA + this compound + H2O (R05316, EC 1.1.7.1)
- o-Xylene + Oxygen + 2 Reduced ferredoxin + 2 H+ <=> 2-Methylbenzyl alcohol + 2 this compound + H2O (R05442, EC 1.14.15.26)
- m-Xylene + Oxygen + 2 Reduced ferredoxin + 2 H+ <=> 3-Methylbenzyl alcohol + 2 this compound + H2O (R05443, EC 1.14.15.26)
- Acetylene + Reduced ferredoxin + 2 H+ + ATP + H2O <=> Ethylene + this compound + ADP + Orthophosphate (R05496, EC 1.18.6.1)
- Choline + Oxygen + 2 Reduced ferredoxin + 2 H+ <=> Betaine aldehyde hydrate + H2O + 2 this compound (R05739, EC 1.14.15.7)
- Biliverdin + 4 Reduced ferredoxin <=> (3Z)-Phycocyanobilin + 4 this compound (R05817, EC 1.3.7.5)
- Biliverdin + Reduced ferredoxin <=> 15,16-Dihydrobiliverdin + this compound (R05818, EC 1.3.7.2)
- 15,16-Dihydrobiliverdin + Reduced ferredoxin <=> (3Z)-Phycoerythrobilin + this compound (R05819, EC 1.3.7.3)
- 1-Hydroxy-2-methyl-2-butenyl 4-diphosphate + 2 Reduced ferredoxin + 2 H+ <=> Isopentenyl diphosphate + 2 this compound + H2O (R05884, EC 1.17.7.4)
- Chlorophyllide + this compound + 2 ADP + 2 Orthophosphate <=> Protochlorophyllide + Reduced ferredoxin + 2 ATP + 2 H2O (R06282, EC 1.3.7.7)
- 10-Deoxymethymycin + 2 Reduced ferredoxin + Oxygen + 2 H+ <=> Neomethymycin + 2 this compound + H2O (R06462, EC 1.14.15.33)
- 10-Deoxymethymycin + 2 Reduced ferredoxin + Oxygen + 2 H+ <=> Methymycin + 2 this compound + H2O (R06463, EC 1.14.15.33)
- Narbomycin + 2 Reduced ferredoxin + 2 H+ + Oxygen <=> Pikromycin + 2 this compound + H2O (R06464, EC 1.14.15.33)
- Zeaxanthin + 2 Reduced ferredoxin + 2 H+ + Oxygen <=> Antheraxanthin + 2 this compound + H2O (R06946, EC 1.14.15.21)
- Antheraxanthin + 2 Reduced ferredoxin + 2 H+ + Oxygen <=> Violaxanthin + 2 this compound + H2O (R06947, EC 1.14.15.21)
- CO + H2O + 2 this compound <=> CO2 + 2 Reduced ferredoxin + 2 H+ (R07157, EC 1.2.7.4)
- Aldehyde + H2O + 2 this compound <=> Carboxylate + 2 Reduced ferredoxin + 2 H+ (R07158, EC 1.2.7.5)
- D-Glyceraldehyde 3-phosphate + H2O + 2 this compound <=> 3-Phospho-D-glycerate + 2 H+ + 2 Reduced ferredoxin (R07159, EC 1.2.7.6)
- 3-Methyl-2-oxobutanoic acid + CoA + 2 this compound <=> 2-Methylpropanoyl-CoA + CO2 + 2 Reduced ferredoxin + H+ (R07160, EC 1.2.7.7)
- Indolepyruvate + CoA + this compound <=> S-2-(Indol-3-yl)acetyl-CoA + CO2 + Reduced ferredoxin (R07161, EC 1.2.7.8)
- Choline + Oxygen + 2 Reduced ferredoxin + 2 H+ <=> Betaine aldehyde + 2 H2O + 2 this compound (R07409, EC 1.14.15.7)
- Spirilloxanthin + 2 Oxygen + 4 Reduced ferredoxin + 4 H+ <=> 2-Ketospirilloxanthin + 3 H2O + 4 this compound (R07525, EC 1.14.15.9)
- 2-Ketospirilloxanthin + 2 Oxygen + 4 Reduced ferredoxin + 4 H+ <=> 2,2'-Diketospirilloxanthin + 3 H2O + 4 this compound (R07526, EC 1.14.15.9)
- alpha-Carotene + 2 Reduced ferredoxin + H+ + Oxygen <=> Zeinoxanthin + 2 this compound + H2O (R07530, EC 1.14.15.24, 1.14.-.-)
- Spheroidene + 2 Oxygen + 4 Reduced ferredoxin + 4 H+ <=> Spheroidenone + 3 H2O + 4 this compound (R07537, EC 1.14.15.9)
- Hydroxyspheroidene + 2 Oxygen + 4 Reduced ferredoxin + 4 H+ <=> Hydroxyspheroidenone + 3 H2O + 4 this compound (R07538, EC 1.14.15.9)
- beta-Carotene + 2 Reduced ferredoxin + H+ + Oxygen <=> beta-Cryptoxanthin + 2 this compound + H2O (R07558, EC 1.14.15.24, 1.14.13.-)
- beta-Cryptoxanthin + 2 Reduced ferredoxin + H+ + Oxygen <=> Zeaxanthin + 2 this compound + H2O (R07559, EC 1.14.15.24, 1.14.13.-)
- Echinenone + 2 Reduced ferredoxin + H+ + Oxygen <=> 3'-Hydroxyechinenone + 2 this compound + H2O (R07561, EC 1.14.15.24, 1.14.13.-)
- Echinenone + 2 Reduced ferredoxin + H+ + Oxygen <=> 3-Hydroxyechinenone + 2 this compound + H2O (R07562, EC 1.14.15.24)
- Canthaxanthin + 2 Reduced ferredoxin + H+ + Oxygen <=> Phoenicoxanthin + 2 this compound + H2O (R07568, EC 1.14.15.24)
- 3'-Hydroxyechinenone + 2 Reduced ferredoxin + H+ + Oxygen <=> Adonixanthin + 2 this compound + H2O (R07569, EC 1.14.15.24)
- 3-Hydroxyechinenone + 2 Reduced ferredoxin + H+ + Oxygen <=> Adonixanthin + 2 this compound + H2O (R07570, EC 1.14.15.24)
- Phoenicoxanthin + 2 Reduced ferredoxin + H+ + Oxygen <=> Astaxanthin + 2 this compound + H2O (R07572, EC 1.14.15.24)
- alpha-Cryptoxanthin + 2 Reduced ferredoxin + H+ + Oxygen <=> Lutein + 2 this compound + H2O (R07851, EC 1.14.15.24)
- Hexadecanoyl-[acp] + 2 Reduced ferredoxin + Oxygen + 2 H+ <=> Hexadecenoyl-[acyl-carrier protein] + 2 this compound + 2 H2O (R08161, EC 1.14.19.2)
- Dimethylallyl diphosphate + 2 this compound + H2O <=> 1-Hydroxy-2-methyl-2-butenyl 4-diphosphate + 2 Reduced ferredoxin + 2 H+ (R08210, EC 1.17.7.4)
- 4-Methyl-2-oxopentanoate + CoA + 2 this compound <=> 3-Methylbutanoyl-CoA + CO2 + 2 Reduced ferredoxin + H+ (R08566, EC 1.2.7.7)
- (S)-3-Methyl-2-oxopentanoic acid + CoA + 2 this compound <=> (S)-2-Methylbutanoyl-CoA + CO2 + 2 Reduced ferredoxin + H+ (R08567, EC 1.2.7.7)
- D-Glyceraldehyde + H2O + this compound <=> D-Glycerate + H+ + Reduced ferredoxin (R08571, EC 1.2.7.5)
- 2-C-Methyl-D-erythritol 2,4-cyclodiphosphate + 2 Reduced ferredoxin <=> 1-Hydroxy-2-methyl-2-butenyl 4-diphosphate + H2O + 2 this compound (R08689, EC 1.17.7.1)
- 2 Flaviolin + 2 Reduced ferredoxin + 2 H+ + Oxygen <=> 3,3'-Biflaviolin + 2 this compound + 2 H2O (R08912, EC 1.14.19.69, 1.14.21.7)
- 2 Flaviolin + 2 Reduced ferredoxin + 2 H+ + Oxygen <=> 3,8'-Biflaviolin + 2 this compound + 2 H2O (R08913, EC 1.14.19.69, 1.14.21.7)
- Pheophorbide a + 2 Reduced ferredoxin + 2 H+ + Oxygen <=> Red chlorophyll catabolite + 2 this compound (R08921, EC 1.14.15.17)
- dTDP-4-oxo-2,6-dideoxy-D-glucose + Reduced ferredoxin + H+ <=> dTDP-4-oxo-2,3,6-trideoxy-D-glucose + H2O + this compound (R08930, EC 4.2.1.164)
- Primary fluorescent chlorophyll catabolite + 2 this compound <=> Red chlorophyll catabolite + 2 Reduced ferredoxin + 2 H+ (R09032, EC 1.3.7.12)
- Chlorophyllide + 2 Reduced ferredoxin + ATP + H2O + 2 H+ <=> 3-Vinylbacteriochlorophyllide a + 2 this compound + ADP + Orthophosphate (R09053, EC 1.3.7.15)
- 3-Hydroxyethylchlorophyllide a + 2 Reduced ferredoxin + ATP + H2O + 2 H+ <=> 3-Hydroxyethylbacteriochlorophyllide a + 2 this compound + ADP + Orthophosphate (R09060, EC 1.3.7.15)
- 7(1)-Hydroxychlorophyll a + 2 Reduced ferredoxin + 2 H+ <=> Chlorophyll a + 2 this compound + H2O (R09071, EC 1.17.7.2)
- Methyl-Co(III) corrinoid protein + CoA + CO2 + Reduced ferredoxin <=> Acetyl-CoA + Co(I) corrinoid protein + H2O + this compound (R09317, EC 1.2.7.4, 2.3.1.169)
- Oxalate + 2 this compound <=> 2 CO2 + 2 Reduced ferredoxin + 2 H+ (R09486, EC 1.2.7.10)
- (3Z)-Phycoerythrobilin + 2 this compound <=> Biliverdin + 2 Reduced ferredoxin (R09491, EC 1.3.7.6)
- 2 Reduced ferredoxin + Thioredoxin disulfide + 2 H+ <=> 2 this compound + Thioredoxin (R09502, EC 1.8.7.2)
- 2 Hydrogen + NAD+ + 2 this compound <=> 5 H+ + NADH + 2 Reduced ferredoxin (R09508, EC 1.12.1.4)
- Reduced plastocyanin + this compound + hn <=> Oxidized plastocyanin + Reduced ferredoxin (R09542, EC 1.97.1.12)
- beta-Carotene + 4 Reduced ferredoxin + 2 H+ + 2 Oxygen <=> Zeaxanthin + 4 this compound + 2 H2O (R09747, EC 1.14.15.24)
- Pentalenene + 2 Reduced ferredoxin + 2 H+ + Oxygen <=> Pentalen-13-ol + 2 this compound + H2O (R09812, EC 1.14.15.32, 1.14.13.133)
- Pentalen-13-ol + 2 Reduced ferredoxin + 2 H+ + Oxygen <=> Pentalen-13-al + 2 this compound + 2 H2O (R09813, EC 1.14.15.32, 1.14.13.133)
- Pentalenene + 4 Reduced ferredoxin + 4 H+ + 2 Oxygen <=> Pentalen-13-al + 4 this compound + 3 H2O (R09814, EC 1.14.15.32)
- Cholest-4-en-3-one + 2 Reduced ferredoxin + 2 H+ + Oxygen <=> (25S)-26-Hydroxycholest-4-en-3-one + 2 this compound + H2O (R09859, EC 1.14.15.29)
- Androsta-1,4-diene-3,17-dione + 2 Reduced ferredoxin + 2 H+ + Oxygen <=> 9alpha-Hydroxyandrosta-1,4-diene-3,17-dione + 2 this compound + H2O (R09860, EC 1.14.15.30)
- Zeaxanthin + 4 Reduced ferredoxin + 4 H+ + 2 Oxygen <=> Violaxanthin + 4 this compound + 2 H2O (R10070, EC 1.14.15.21)
- L-Glutamate + 2 this compound + H2O <=> Ammonia + 2-Oxoglutarate + 2 Reduced ferredoxin + 2 H+ (R10086, EC 1.4.7.1)
- 1-Deoxypentalenate + Reduced ferredoxin + Oxygen <=> Pentalenate + this compound + H2O (R10158, EC 1.14.15.11)
- Pentalenolactone F + Oxygen + 2 Reduced ferredoxin + 2 H+ <=> Pentalenolactone + 2 this compound + 2 H2O (R10162, EC 1.14.19.8)
- Cyclo(L-leucyl-L-leucyl) + 6 Reduced ferredoxin + 3 Oxygen <=> Pulcherriminic acid + 6 this compound + 4 H2O (R10322, EC 1.14.15.13)
- Cyclo(L-tyrosyl-L-tyrosyl) + 2 Reduced ferredoxin + 2 H+ + Oxygen <=> Mycocyclosin + 2 this compound + 2 H2O (R10323, EC 1.14.19.70, 1.14.21.9)
- 2-Oxo acid + CoA + 2 this compound <=> Acyl-CoA + CO2 + 2 Reduced ferredoxin + 2 H+ (R10516, EC 1.2.7.11)
- Reduced coenzyme F420 + 2 this compound <=> Coenzyme F420 + 2 Reduced ferredoxin + 2 H+ (R10603, EC 1.5.7.2)
- Narbomycin + 2 Reduced ferredoxin + 2 H+ + Oxygen <=> Neopikromycin + 2 this compound + H2O (R10626, EC 1.14.15.33, 1.14.13.185)
- Narbomycin + 4 Reduced ferredoxin + 4 H+ + 2 Oxygen <=> Novapikromycin + 4 this compound + 2 H2O (R10627, EC 1.14.15.33, 1.14.13.185)
- 10-Deoxymethymycin + 4 Reduced ferredoxin + 4 H+ + 2 Oxygen <=> Novamethymycin + 4 this compound + 2 H2O (R10628, EC 1.14.15.33, 1.14.13.185)
- 20-Oxo-5-O-beta-mycaminosyltylactone + 2 Reduced ferredoxin + 2 H+ + Oxygen <=> 5-O-beta-D-Mycaminosyltylonolide + 2 this compound + H2O (R10656, EC 1.14.15.34)
- 2-Hydroxy-5-methyl-1-naphthoate + 2 Reduced ferredoxin + 2 H+ + Oxygen <=> 2,7-Dihydroxy-5-methyl-1-naphthoate + 2 this compound + H2O (R10796, EC 1.14.15.31)
- Nocardicin C + 4 Reduced ferredoxin + 4 H+ + 2 Oxygen <=> Nocardicin A + 4 this compound + 3 H2O (R10882, EC 1.14.15.43, 1.14.13.-)
- Hexadecanoyl-[acp] + 2 Reduced ferredoxin + Oxygen + 2 H+ <=> (4Z)-Hexadec-4-enoyl-[acyl-carrier protein] + 2 this compound + 2 H2O (R11108, EC 1.14.19.11)
- Hexadecanoyl-[acp] + 2 Reduced ferredoxin + Oxygen + 2 H+ <=> (6Z)-Hexadec-6-enoyl-[acyl-carrier protein] + 2 this compound + 2 H2O (R11109, EC 1.14.19.26)
- Pheophorbide a + 2 Reduced ferredoxin + 2 H+ + Oxygen <=> Epoxypheophorbide a + 2 this compound + H2O (R11227, EC 1.14.15.17)
- Testosterone + Reduced ferredoxin + Oxygen + H+ <=> 1alpha-Hydroxytestosterone + H2O + this compound (R11349, EC 1.14.15.19)
- (25S)-26-Hydroxycholest-4-en-3-one + 2 Reduced ferredoxin + 2 H+ + Oxygen <=> (25S)-26-Oxocholest-4-en-3-one + 2 this compound + 2 H2O (R11355, EC 1.14.15.29)
- (25S)-26-Oxocholest-4-en-3-one + 2 Reduced ferredoxin + 2 H+ + Oxygen <=> Delta4-Dafachronic acid + 2 this compound + H2O (R11356, EC 1.14.15.29)
- Cholest-4-en-3-one + 6 Reduced ferredoxin + 6 H+ + 3 Oxygen <=> Delta4-Dafachronic acid + 6 this compound + 4 H2O (R11357, EC 1.14.15.29)
- Vitamin D3 + Oxygen + 2 Reduced ferredoxin + 2 H+ <=> Calcidiol + 2 this compound + H2O (R11458, EC 1.14.15.22)
- Calcidiol + Oxygen + 2 Reduced ferredoxin + 2 H+ <=> Calcitriol + 2 this compound + H2O (R11459, EC 1.14.15.22)
- dTDP-4-amino-4,6-dideoxy-D-glucose + Reduced ferredoxin + Oxygen <=> dTDP-4-hydroxyamino-4,6-dideoxy-alpha-D-glucose + this compound + H2O (R11468, EC 1.14.15.-)
- Protochlorophyllide + 2 this compound <=> Divinylprotochlorophyllide + 2 Reduced ferredoxin + 2 H+ (R11519, EC 1.3.7.13)
- Bacteriochlorophyllide g + 2 this compound + ADP + Orthophosphate <=> Divinyl chlorophyllide a + 2 Reduced ferredoxin + ATP + H2O + 2 H+ (R11531, EC 1.3.7.14)
- Heme + 6 Reduced ferredoxin + 3 Oxygen + 6 H+ <=> Biliverdin + Fe2+ + CO + 6 this compound + 3 H2O (R11579, EC 1.14.15.20)
- Dihydrocaffeoyl-CoA + 2 NAD+ + 2 Reduced ferredoxin <=> Caffeoyl-CoA + 2 NADH + 2 this compound (R11674, EC 1.3.1.108)
- Butanoyl-CoA + 2 NAD+ + 2 Reduced ferredoxin <=> Crotonoyl-CoA + 2 NADH + 2 this compound (R11675, EC 1.3.1.109)
- Lactate + 2 NAD+ + 2 Reduced ferredoxin <=> Pyruvate + 2 NADH + 2 this compound (R11676, EC 1.1.1.436)
- Formylmethanofuran + 2 this compound + H2O <=> Methanofuran + 2 Reduced ferredoxin + CO2 + 2 H+ (R11743, EC 1.2.7.12)
- Butachlor + 2 Reduced ferredoxin + Oxygen <=> 2-Chloro-N-(2,6-diethylphenyl)acetamide + Butyl formate + 2 this compound + H2O (R11812, EC 1.14.15.23)
- 2 Formate + NAD+ + 2 this compound <=> 2 CO2 + NADH + H+ + 2 Reduced ferredoxin (R11818, EC 1.17.1.11)
- Coenzyme B + Coenzyme M + 2 Coenzyme F420 + 2 Reduced ferredoxin + 2 H+ <=> Coenzyme M 7-mercaptoheptanoylthreonine-phosphate heterodisulfide + 2 Reduced coenzyme F420 + 2 this compound (R11928, EC 1.8.98.4)
- Coenzyme B + Coenzyme M + 2 this compound <=> Coenzyme M 7-mercaptoheptanoylthreonine-phosphate heterodisulfide + 2 Reduced ferredoxin + 2 H+ (R11931, EC 1.8.7.3)
- Coenzyme B + Coenzyme M + 2 Reduced ferredoxin + 2 H+ <=> Coenzyme M 7-mercaptoheptanoylthreonine-phosphate heterodisulfide + 2 this compound + 2 Hydrogen (R11943, EC 1.8.98.5)
- Coenzyme B + Coenzyme M + 2 Reduced ferredoxin + 2 CO2 + 2 H+ <=> Coenzyme M 7-mercaptoheptanoylthreonine-phosphate heterodisulfide + 2 this compound + 2 Formate (R11944, EC 1.8.98.6)
- beta-Dihydromenaquinone-9 + 2 Reduced ferredoxin + Oxygen <=> omega-Hydroxy-beta-dihydromenaquinone-9 + 2 this compound + H2O (R12073, EC 1.14.15.27)
- Dihydrorhizobitoxine + 2 Reduced ferredoxin + Oxygen + 2 H+ <=> Rhizobitoxine + 2 this compound + 2 H2O (R12074, EC 1.14.19.61)
- 12 Reduced ferredoxin + 12 H+ + Nitrogen + 40 ATP + 40 H2O <=> 12 this compound + 3 Hydrogen + 2 Ammonia + 40 ADP + 40 Orthophosphate (R12084, EC 1.18.6.2)
- 14alpha-Methylsteroid + 6 Reduced ferredoxin + 6 H+ + 3 Oxygen <=> Delta14-Steroid + Formate + 6 this compound + 4 H2O (R12317, EC 1.14.15.36)
- 14alpha-Methylsteroid + 2 Reduced ferredoxin + 2 H+ + Oxygen <=> 14alpha-Hydroxymethylsteroid + 2 this compound + H2O (R12318, EC 1.14.15.36)
- 14alpha-Hydroxymethylsteroid + 2 Reduced ferredoxin + 2 H+ + Oxygen <=> 14alpha-Formylsteroid + 2 this compound + 2 H2O (R12321, EC 1.14.15.36)
- 14alpha-Formylsteroid + 2 Reduced ferredoxin + 2 H+ + Oxygen <=> Delta14-Steroid + Formate + 2 this compound + H2O (R12322, EC 1.14.15.36)
- Lanosterol + 6 Reduced ferredoxin + 6 H+ + 3 Oxygen <=> 4,4-Dimethyl-5alpha-cholesta-8,14,24-trien-3beta-ol + Formate + 6 this compound + 4 H2O (R12323, EC 1.14.15.36)
- Luteothin + 4 Reduced ferredoxin + 2 Oxygen + 4 H+ <=> Aureothin + 4 this compound + 3 H2O (R12324, EC 1.14.15.37)
- Luteothin + 2 Reduced ferredoxin + Oxygen + 2 H+ <=> (7R)-7-Hydroxyluteothin + 2 this compound + H2O (R12325, EC 1.14.15.37)
- (7R)-7-Hydroxyluteothin + 2 Reduced ferredoxin + Oxygen + 2 H+ <=> Aureothin + 2 this compound + 2 H2O (R12326, EC 1.14.15.37)
- Hydrogen sulfide + L-Aspartate 4-semialdehyde + 2 Reduced ferredoxin + 2 H+ <=> L-Homocysteine + H2O + 2 this compound (R12505, EC 2.8.1.16)
- N,N-Dimethyl-N'-phenylurea compound + Reduced ferredoxin + Oxygen + H+ <=> N-Methyl-N'-phenylurea compound + this compound + Formaldehyde + H2O (R12673, EC 1.14.15.38)
- Decanoyl-[acp] + 2 Reduced ferredoxin + Oxygen + 2 H+ <=> Dec-9-enoyl-[acyl-carrier protein] + 2 this compound + 2 H2O (R12716, EC 1.14.19.78)
- Dec-9-enoyl-[acyl-carrier protein] + 2 Reduced ferredoxin + Oxygen + 2 H+ <=> Dec-9-ynoyl-[acyl-carrier protein] + 2 this compound + 2 H2O (R12717, EC 1.14.19.78)
- N,N-Dimethylglycine + 2 this compound + H2O <=> Sarcosine + Formaldehyde + 2 Reduced ferredoxin + 2 H+ (R13028, EC 1.5.7.3)
- Sarcosine + 2 this compound + H2O <=> Glycine + Formaldehyde + 2 Reduced ferredoxin + 2 H+ (R13029, EC 1.5.7.3)
- (R)-Lactate + 2 NAD+ + 2 Reduced ferredoxin <=> Pyruvate + 2 NADH + 2 this compound (R13049, EC 1.1.1.436)
- (S)-Lactate + 2 NAD+ + 2 Reduced ferredoxin <=> Pyruvate + 2 NADH + 2 this compound (R13050, EC 1.1.1.436)
- 3 ATP + NADPH + 3 CO2 + HCO3- + NADH + 4 Reduced ferredoxin + Hydroquinone + 6 H+ <=> 3 ADP + NADP+ + Oxaloacetate + 3 Orthophosphate + NAD+ + 4 this compound + Quinone + H2O (R13206)
- 3 ATP + NADPH + 4 CO2 + NADH + 4 Reduced ferredoxin + Hydroquinone + 6 H+ <=> 2 ADP + AMP + NADP+ + Oxaloacetate + 2 Orthophosphate + Diphosphate + NAD+ + 4 this compound + Quinone (R13207)
- ATP + 2 NADPH + 2 CO2 + CoA + NADH + 2 Reduced ferredoxin + 5 H+ <=> ADP + 2 NADP+ + Acetyl-CoA + Orthophosphate + NAD+ + 2 this compound + 2 H2O (R13208)
- 3 ATP + 2 NADPH + 2 CO2 + CoA + 2 Reduced ferredoxin + Hydroquinone + H2O + 4 H+ <=> ADP + 2 AMP + 2 NADP+ + Acetyl-CoA + 3 Orthophosphate + Diphosphate + 2 this compound + Quinone (R13210)
- 3 ATP + NADPH + 3 CO2 + HCO3- + 2 NADH + 4 Reduced ferredoxin + 7 H+ <=> 3 ADP + NADP+ + Oxaloacetate + 3 Orthophosphate + 2 NAD+ + 4 this compound + H2O (R13222)
- Cyclohexane-1-carboxylate + 2 Reduced ferredoxin + Oxygen + 2 H+ <=> trans-4-Hydroxycyclohexanecarboxylate + 2 this compound + H2O (R13327, EC 1.14.15.40)
- Alkanesulfonate + H2O + 2 this compound <=> Aldehyde + Sulfite + 2 Reduced ferredoxin (R13385, EC 1.97.1.13)
- Aldehyde + H2O + this compound <=> Carboxylate + 2 Reduced ferredoxin + H+ (R13386, EC 1.97.1.13)
- Alkanesulfonate + 2 H2O + 4 this compound <=> Carboxylate + Sulfite + 4 Reduced ferredoxin + H+ (R13387, EC 1.97.1.13)
- L-Tryptophan + Nitric oxide + Oxygen + Reduced ferredoxin + H+ <=> 4-Nitro-L-tryptophan + H2O + this compound (R13417, EC 1.14.15.41)
- Met-Arg-Tyr-Leu-His + Nitric oxide + Oxygen + Reduced ferredoxin + H+ <=> Met-Arg-(3-NO2)-Tyr-Leu-His + H2O + this compound (R13422, EC 1.14.15.42)
- Nocardicin C + 2 Reduced ferredoxin + Oxygen + 2 H+ <=> 2'-N-Hydroxynocardicin C + 2 this compound + H2O (R13423, EC 1.14.15.43)
- 2'-N-Hydroxynocardicin C + 2 Reduced ferredoxin + Oxygen + 2 H+ <=> 2'-N,N-Dihydroxynocardicin C + 2 this compound + H2O (R13424, EC 1.14.15.43)

Modules:
- Photosystem I (M00163)

Name of this compound: Oxidized ferredoxin
KEGG compound C00139
Also called: Oxidized ferredoxin [iron-sulfur] cluster

Cross-references:
- PubChem: 3439
- ChEBI: 17908
